glycosaminoglycan degradation locus of Bacteroides cellulosilyticus (PUL0536)

Experimentally studied polysaccharide utilization locus (dbCAN-PUL).
Substrate: glycosaminoglycan
Direction: degradation
Organism: Bacteroides cellulosilyticus
Genome: CP012801.1, 2024923-2035361
Loci: BcellWH2_01737-BcellWH2_01742
Evidence: RNA-Seq
PMID: 23976882
CAZyme families: GH2
Paper: Effects of diet on resource utilization by a model human gut microbiota containing Bacteroides cellulosilyticus WH2, a symbiont with an extensive glycobiome. 23976882, PLoS Biol. 2013;11(8):e1001637. doi: 10.1371/journal.pbio.1001637. Epub 2013 Aug 20.

The human gut microbiota is an important metabolic organ, yet little is known about how its individual species interact, establish dominant positions, and respond to changes in environmental factors such as diet. In this study, gnotobiotic mice were colonized with an artificial microbiota comprising 12 sequenced human gut bacterial species and fed oscillating diets of disparate composition. Rapid, reproducible, and reversible changes in the structure of this assemblage were observed. Time-series microbial RNA-Seq analyses revealed staggered functional responses to diet shifts throughout the assemblage that were heavily focused on carbohydrate and amino acid metabolism. High-resolution shotgun metaproteomics confirmed many of these responses at a protein level. One member, Bacteroides cellulosilyticus WH2, proved exceptionally fit regardless of diet. Its genome encoded more carbohydrate active enzymes than any previously sequenced member of the Bacteroidetes. Transcriptional profiling indicated that B. cellulosilyticus WH2 is an adaptive forager that tailors its versatile carbohydrate utilization strategy to available dietary polysaccharides, with a strong emphasis on plant-derived xylans abundant in dietary staples like cereal grains. Two highly expressed, diet-specific polysaccharide utilization loci (PULs) in B. cellulosilyticus WH2 were identified, one with characteristics of xylan utilization systems. Introduction of a B. cellulosilyticus WH2 library comprising >90,000 isogenic transposon mutants into gnotobiotic mice, along with the other artificial community members, confirmed that these loci represent critical diet-specific fitness determinants. Carbohydrates that trigger dramatic increases in expression of these two loci and many of the organism's 111 other predicted PULs were identified by RNA-Seq during in vitro growth on 31 distinct carbohydrate substrates, allowing us to better interpret in vivo RNA-Seq and proteomics data. These results offer insight into how gut microbes adapt to dietary perturbations at both a community level and from the perspective of a well-adapted symbiont with exceptional saccharolytic capabilities, and illustrate the value of artificial communities.

Genes in order:

BcellWH2_01737 (xylR_1), 1-1161 (-): transcription factor, HTH_AraC,HTH_AraC,DBD-SUPERFAMILY + 0036286,DBD-SUPERFAMILY + 0035607
BcellWH2_01738 (csxA_2), 1182-3815 (-): CAZyme, GH2
BcellWH2_01739 (nagK_2), 3838-4671 (-): N-acetyl-D-glucosamine kinase
BcellWH2_01740, 4762-5577 (-): hypothetical protein
BcellWH2_01741, 5598-7274 (-): SusD family protein
BcellWH2_01742 (pfeA_3), 7287-10439 (-): transporter, TC 1.B.14.6.1